Pathway figure: Some events occurring in apoplast during plant pathogen interactions
Paper: Uncovering plant-pathogen crosstalk through apoplastic proteomic studies. Bertrand Delaunois, et al. Front Plant Sci. 2014;5:249. PMC4042593, Figure 1
Text mining of the figure suggests these Homo sapiens genes: PPIL4, PPIF, TMEM37, PPIAL4C, PPIL2, CWC27, PPWD1, PPIH, PPIL1, PPIAL4G, PPIE, PPIL6, PPIB, PPIAL4A, PPID, PPIC, PPIA, PPIL3

Caption: Schematic overview of some events occurring in apoplast during plant pathogen interactions. This illustration, based on studies described in this paper, presents some examples of apoplastic proteins regulated during biotic stresses. These proteins are secreted by the plant cell (green square) and/or pathogen (brown square). Some proteins, modulated in the apoplast after DAMP or MAMP perception, are involved in pathogen perception and signal transduction, leading to the activation of intracellular plant defense signaling pathways (blue arrows). The regulation of a large amount of proteins involved in redox homeostasis modulates the ROS signaling pathway leading to activation of extra- and intracellular plant defense responses (blue arrows). These proteins, such as peroxidases or oxalate oxidases participate also to the plant cell defense through plant cell wall reinforcement or direct pathogen attack (gray arrow). Plant cell wall is actively remodeled and/or reinforced through the regulation of numerous enzymes, such as polyglacturonases or glucanases, which are secreted by the pathogen or its host. Some of the cell wall degradation products can act as DAMP (green arrow) to stimulate plant defense signaling pathways. Most of the defense-related proteins, such as chitinases or glucanases, act directly against the pathogen (gray arrow), releasing degradation products that can be perceived as MAMP by the plant cell (brown arrow).
